MNXR191398: reduced coenzyme F420:oxygen oxidoreductase

Reaction: 2 coenzyme gamma-F420-2 + 2 H2O = 2 1,5-dihydrocoenzyme F420 + O2
Mass and charge balanced.
Compounds:
- coenzyme gamma-F420-2 (MNXM1364225; chebi:16848), C29H36N5O18P, charge 0, SMILES C[C@H](OP(=O)(O)OC[C@@H](O)[C@@H](O)[C@@H](O)CN1C2=CC(O)=CC=C2C=C2C(=O)NC(=O)N=C21)C(=O)N[C@@H](CCC(=O)N[C@@H](CCC(=O)O)C(=O)O)C(=O)O
- H2O (WATER; mnx:WATER), H2O, charge 0, SMILES [H]O[H]
- 1,5-dihydrocoenzyme F420 (MNXM1370084; chebi:15823), C29H38N5O18P, charge 0, SMILES C[C@H](OP(=O)(O)OC[C@@H](O)[C@@H](O)[C@@H](O)CN1C2=C(C=CC(O)=C2)CC2=C1NC(=O)NC2=O)C(=O)N[C@@H](CCC(=O)N[C@@H](CCC(=O)O)C(=O)O)C(=O)O
- O2 (MNXM735438; chebi:15379), O2, charge 0, SMILES O=O
EC numbers: 1.5.3.22 (coenzyme F420H2 oxidase)

The same reaction in each source database:
- KEGG R10602 (reduced coenzyme F420:oxygen oxidoreductase): 2 Reduced coenzyme F420 + Oxygen <=> 2 Coenzyme F420 + 2 H2O
